Targets of XBP1 (part 1 of 4)
Saccharomyces cerevisiae S288C, Saccharomyces Genome Database

Regulator gene: YIL101C, Xbp1p

Targets (1254):
- YNCP0017C (tK(UUU)P), tRNA-Lys: chromatin immunoprecipitation-chip
- SPO7 (YAL009W), Nem1-Spo7 phosphatase regulatory subunit SPO7: chromatin immunoprecipitation-chip, cellular response to heat
- DEP1 (YAL013W), Rpd3L histone deacetylase complex subunit DEP1: chromatin immunoprecipitation-chip, cellular response to heat
- SYN8 (YAL014C), syntaxin: chromatin immunoprecipitation-chip, cellular response to heat
- FUN30 (YAL019W), DNA-dependent ATPase FUN30: chromatin immunoprecipitation-chip, cellular response to heat
- CCR4 (YAL021C), CCR4-NOT core exoribonuclease subunit CCR4: chromatin immunoprecipitation-chip, cellular response to heat
- DRS2 (YAL026C), aminophospholipid-translocating P4-type ATPase DRS2: chromatin immunoprecipitation-chip, cellular response to heat
- MYO4 (YAL029C), myosin 4: chromatin immunoprecipitation-chip, cellular response to heat
- FUN19 (YAL034C), Fun19p: chromatin immunoprecipitation-chip, cellular response to heat
- ERV46 (YAL042W), retrograde cargo receptor ERV46: chromatin immunoprecipitation-chip, cellular response to heat
- PTA1 (YAL043C), RNA-processing protein PTA1: chromatin immunoprecipitation-chip, cellular response to heat
- TDA8 (YAL064C-A), Tda8p: chromatin immunoprecipitation-chip, cellular response to heat
- YAL064W, uncharacterized protein: chromatin immunoprecipitation-chip, cellular response to heat
- YAL064W-B, uncharacterized protein: chromatin immunoprecipitation-chip, cellular response to heat
- YAL065C, uncharacterized protein: chromatin immunoprecipitation-chip, cellular response to heat
- BUD14 (YAR014C), protein phosphatase regulator BUD14: chromatin immunoprecipitation-chip, cellular response to heat
- ADE1 (YAR015W), phosphoribosylaminoimidazolesuccinocarboxamide synthase: chromatin immunoprecipitation-chip, cellular response to heat
- DFP1 (YAR023C), DUP240 family protein: chromatin immunoprecipitation-chip, cellular response to heat
- YAR068W, uncharacterized protein: chromatin immunoprecipitation-chip, cellular response to heat
- PHO11 (YAR071W), acid phosphatase PHO11: chromatin immunoprecipitation-chip, cellular response to heat
- YAR075W: chromatin immunoprecipitation-chip, cellular response to heat
- PDR3 (YBL005W), drug-responsive transcription factor PDR3: chromatin immunoprecipitation-chip, cellular response to heat
- LDB7 (YBL006C), Ldb7p: chromatin immunoprecipitation-chip, cellular response to heat
- ACH1 (YBL015W), acetyl-CoA hydrolase: chromatin immunoprecipitation-chip, cellular response to heat
- POP8 (YBL018C), ribonuclease P: chromatin immunoprecipitation-chip, cellular response to heat
- HAP3 (YBL021C), Hap3p: chromatin immunoprecipitation-chip, cellular response to heat
- PIM1 (YBL022C), ATP-dependent Lon protease PIM1: chromatin immunoprecipitation-chip, cellular response to heat
- RPL19B (YBL027W), 60S ribosomal protein eL19 RPL19B: chromatin immunoprecipitation-chip, cellular response to heat
- YBL028C, ribosome biogenesis protein: chromatin immunoprecipitation-chip, cellular response to heat
- PRE7 (YBL041W), proteasome core particle subunit beta 6: chromatin immunoprecipitation-chip, cellular response to heat
- FUI1 (YBL042C), uridine permease: chromatin immunoprecipitation-chip, cellular response to heat
- COR1 (YBL045C), ubiquinol--cytochrome-c reductase subunit COR1: chromatin immunoprecipitation-chip, cellular response to heat
- PSY4 (YBL046W), Psy4p: chromatin immunoprecipitation-chip, cellular response to heat
- EDE1 (YBL047C), Ede1p: chromatin immunoprecipitation-chip, cellular response to heat
- PIN4 (YBL051C), Pin4p: chromatin immunoprecipitation-chip, cellular response to heat
- TOD6 (YBL054W), Tod6p: chromatin immunoprecipitation-chip, cellular response to heat
- YBL055C, 3'-5'-exodeoxyribonuclease: chromatin immunoprecipitation-chip, cellular response to heat
- PTH2 (YBL057C), aminoacyl-tRNA hydrolase: chromatin immunoprecipitation-chip, cellular response to heat
- CMC2 (YBL059C-A), Cmc2p: chromatin immunoprecipitation-chip, cellular response to heat
- PRS4 (YBL068W), ribose phosphate diphosphokinase subunit PRS4: chromatin immunoprecipitation-chip, cellular response to heat
- YBL071C-B, uncharacterized protein: chromatin immunoprecipitation-chip, cellular response to heat
- KTI11 (YBL071W-A), Kti11p: chromatin immunoprecipitation-chip, cellular response to heat
- SSA3 (YBL075C), Hsp70 family ATPase SSA3: chromatin immunoprecipitation-chip, cellular response to heat
- ILS1 (YBL076C), isoleucine--tRNA ligase ILS1: chromatin immunoprecipitation-chip, cellular response to heat
- NUP170 (YBL079W), Nup170p: chromatin immunoprecipitation-chip, cellular response to heat
- ROX3 (YBL093C), Rox3p: chromatin immunoprecipitation-chip, cellular response to heat
- MRX3 (YBL095W), Mrx3p: chromatin immunoprecipitation-chip, cellular response to heat
- MIX23 (YBL107C), Mix23p: chromatin immunoprecipitation-chip, cellular response to heat
- GPI18 (YBR004C), GPI-anchor transamidase GPI18: chromatin immunoprecipitation-chip, cellular response to heat
- HHF1 (YBR009C), histone H4: chromatin immunoprecipitation-chip, cellular response to heat
- HHT1 (YBR010W), histone H3: chromatin immunoprecipitation-chip, cellular response to heat
- YBR012W-B, gag-pol fusion protein: chromatin immunoprecipitation-chip, cellular response to heat
- GRX7 (YBR014C), glutathione-disulfide reductase GRX7: chromatin immunoprecipitation-chip, cellular response to heat
- GAL7 (YBR018C), UDP-glucose:hexose-1-phosphate uridylyltransferase: chromatin immunoprecipitation-chip, cellular response to heat
- GAL10 (YBR019C), bifunctional UDP-glucose 4-epimerase/aldose 1-epimerase: chromatin immunoprecipitation-chip, cellular response to heat
- CHS3 (YBR023C), chitin synthase CHS3: chromatin immunoprecipitation-chip, cellular response to heat
- OLA1 (YBR025C), Obg-like ATPase: chromatin immunoprecipitation-chip
- CDS1 (YBR029C), phosphatidate cytidylyltransferase: chromatin immunoprecipitation-chip, cellular response to heat
- HMT1 (YBR034C), protein-arginine omega-N methyltransferase HMT1: chromatin immunoprecipitation-chip, cellular response to heat
- CSG2 (YBR036C), mannosylinositol phosphorylceramide synthase regulatory subunit: chromatin immunoprecipitation-chip, cellular response to heat
- ATP3 (YBR039W), F1F0 ATP synthase subunit gamma: chromatin immunoprecipitation-chip, cellular response to heat
- RPS11B (YBR048W), 40S ribosomal protein uS17 RPS11B: chromatin immunoprecipitation-chip, cellular response to heat
- REG2 (YBR050C), protein phosphatase regulator REG2: chromatin immunoprecipitation-chip, cellular response to heat
- MUM2 (YBR057C), Mum2p: chromatin immunoprecipitation-chip, cellular response to heat
- TRM7 (YBR061C), tRNA methyltransferase TRM7: chromatin immunoprecipitation-chip, cellular response to heat
- YBR072C-A, uncharacterized protein: chromatin immunoprecipitation-chip, cellular response to heat
- HSP26 (YBR072W), chaperone protein HSP26: chromatin immunoprecipitation-chip, cellular response to heat
- RPL19A (YBR084C-A), 60S ribosomal protein eL19 RPL19A: chromatin immunoprecipitation-chip, cellular response to heat
- PHO3 (YBR092C), acid phosphatase PHO3: chromatin immunoprecipitation-chip, cellular response to heat
- FES1 (YBR101C), Hsp70 nucleotide exchange factor FES1: chromatin immunoprecipitation-chip, cellular response to heat
- VID24 (YBR105C), glucose-induced degradation complex subunit VID24: chromatin immunoprecipitation-chip, cellular response to heat
- SND3 (YBR106W), Snd3p: chromatin immunoprecipitation-chip, cellular response to heat
- SUS1 (YBR111W-A), Sus1p: chromatin immunoprecipitation-chip, cellular response to heat
- TEF2 (YBR118W), translation elongation factor EF-1 alpha: chromatin immunoprecipitation-chip, cellular response to heat
- TPS1 (YBR126C), alpha,alpha-trehalose-phosphate synthase (UDP-forming) TPS1: chromatin immunoprecipitation-chip, cellular response to heat
- OPY1 (YBR129C), Opy1p: chromatin immunoprecipitation-chip, cellular response to heat
- HSL7 (YBR133C), protein arginine N-methyltransferase: chromatin immunoprecipitation-chip, cellular response to heat
- CKS1 (YBR135W), cyclin-dependent protein kinase regulatory subunit CKS1: chromatin immunoprecipitation-chip, cellular response to heat
- IRA1 (YBR140C), GTPase-activating protein IRA1: chromatin immunoprecipitation-chip, cellular response to heat
- CSH1 (YBR161W), mannosylinositol phosphorylceramide synthase catalytic subunit CSH1: chromatin immunoprecipitation-chip, cellular response to heat
- UMP1 (YBR173C), Ump1p: chromatin immunoprecipitation-chip, cellular response to heat
- SWD3 (YBR175W), Swd3p: chromatin immunoprecipitation-chip, cellular response to heat
- FZO1 (YBR179C), mitofusin: chromatin immunoprecipitation-chip, cellular response to heat
- RPS6B (YBR181C), 40S ribosomal protein eS6 RPS6B: chromatin immunoprecipitation-chip, cellular response to heat
- SMP1 (YBR182C), Smp1p: chromatin immunoprecipitation-chip
- YBR182C-A, uncharacterized protein: chromatin immunoprecipitation-chip
- YPC1 (YBR183W), phytoceramidase: chromatin immunoprecipitation-chip
- GDT1 (YBR187W), putative ribosome biosynthesis protein GDT1: chromatin immunoprecipitation-chip, cellular response to heat
- KTR3 (YBR205W), mannosyltransferase KTR3: chromatin immunoprecipitation-chip, cellular response to heat
- DUR1,2 (YBR208C), bifunctional urea carboxylase/allophanate hydrolase: chromatin immunoprecipitation-chip, cellular response to heat
- ERV15 (YBR210W), Erv15p: chromatin immunoprecipitation-chip, cellular response to heat
- SDS24 (YBR214W), Sds24p: chromatin immunoprecipitation-chip, cellular response to heat
- PDB1 (YBR221C), pyruvate dehydrogenase (acetyl-transferring) subunit E1 beta: chromatin immunoprecipitation-chip, cellular response to heat
- YBR221W-A, uncharacterized protein: chromatin immunoprecipitation-chip, cellular response to heat
- MCX1 (YBR227C), Mcx1p: chromatin immunoprecipitation-chip, cellular response to heat
- OM14 (YBR230C), Om14p: chromatin immunoprecipitation-chip, cellular response to heat
- THI2 (YBR240C), Thi2p: chromatin immunoprecipitation-chip, cellular response to heat
- RIB5 (YBR256C), riboflavin synthase: chromatin immunoprecipitation-chip, cellular response to heat
- SHG1 (YBR258C), Shg1p: chromatin immunoprecipitation-chip, cellular response to heat
- MIC12 (YBR262C), Mic12p: chromatin immunoprecipitation-chip, cellular response to heat
- SHM1 (YBR263W), glycine hydroxymethyltransferase SHM1: chromatin immunoprecipitation-chip, cellular response to heat
- APM3 (YBR288C), Apm3p: chromatin immunoprecipitation-chip, cellular response to heat
- SNF5 (YBR289W), Snf5p: chromatin immunoprecipitation-chip, cellular response to heat
- KCC4 (YCL024W), serine/threonine protein kinase: chromatin immunoprecipitation-chip, cellular response to heat
- FUS1 (YCL027W), Fus1p: chromatin immunoprecipitation-chip, cellular response to heat
- STE50 (YCL032W), Ste50p: chromatin immunoprecipitation-chip, cellular response to heat
- MGR1 (YCL044C), Mgr1p: chromatin immunoprecipitation-chip, cellular response to heat
- MIC10 (YCL057C-A), Mic10p: chromatin immunoprecipitation-chip, cellular response to heat
- PRD1 (YCL057W), metalloendopeptidase: chromatin immunoprecipitation-chip, cellular response to heat
- VAC17 (YCL063W), Vac17p: chromatin immunoprecipitation-chip, cellular response to heat
- CHA1 (YCL064C), L-serine/L-threonine ammonia-lyase CHA1: chromatin immunoprecipitation-chip, cellular response to heat
- CTO1 (YCR015C), Cto1p: chromatin immunoprecipitation-chip, cellular response to heat
- HSP30 (YCR021C), Hsp30p: chromatin immunoprecipitation-chip, cellular response to heat
- YCR024C-B, uncharacterized protein: chromatin immunoprecipitation-chip, cellular response to heat
- NPP1 (YCR026C), nucleotide diphosphatase/phosphodiesterase NPP1: chromatin immunoprecipitation-chip, cellular response to heat
- FEN2 (YCR028C), Fen2p: chromatin immunoprecipitation-chip, cellular response to heat
- RIM1 (YCR028C-A), Rim1p: chromatin immunoprecipitation-chip, cellular response to heat
- SYP1 (YCR030C), Syp1p: chromatin immunoprecipitation-chip, cellular response to heat
- BPH1 (YCR032W), Bph1p: chromatin immunoprecipitation-chip, cellular response to heat
- SNT1 (YCR033W), Snt1p: chromatin immunoprecipitation-chip, cellular response to heat
- BUD23 (YCR047C), 18S rRNA (guanine1575-N7)-methyltransferase: chromatin immunoprecipitation-chip, cellular response to heat
- ARE1 (YCR048W), sterol acyltransferase: chromatin immunoprecipitation-chip, cellular response to heat
- PWP2 (YCR057C), snoRNA-binding rRNA-processing protein PWP2: chromatin immunoprecipitation-chip, cellular response to heat
- YIH1 (YCR059C), Yih1p: chromatin immunoprecipitation-chip, cellular response to heat
- CPR4 (YCR069W), peptidylprolyl isomerase family protein CPR4: chromatin immunoprecipitation-chip, cellular response to heat
- SSK22 (YCR073C), mitogen-activated protein kinase kinase kinase SSK22: chromatin immunoprecipitation-chip, cellular response to heat
- PTC6 (YCR079W), type 2C protein phosphatase PTC6: chromatin immunoprecipitation-chip, cellular response to heat
- ABP1 (YCR088W), Abp1p: chromatin immunoprecipitation-chip, cellular response to heat
- CDC50 (YCR094W), aminophospholipid translocase regulatory protein CDC50: chromatin immunoprecipitation-chip, cellular response to heat
- RDS1 (YCR106W), Rds1p: chromatin immunoprecipitation-chip, cellular response to heat
- YCR108C, uncharacterized protein: chromatin immunoprecipitation-chip, cellular response to heat
- NHP10 (YDL002C), Nhp10p: chromatin immunoprecipitation-chip, cellular response to heat
- MED2 (YDL005C), Med2p: chromatin immunoprecipitation-chip, cellular response to heat
- RPT2 (YDL007W), proteasome regulatory particle base subunit RPT2: chromatin immunoprecipitation-chip, cellular response to heat
- TSC13 (YDL015C), trans-2-enoyl-CoA reductase (NADPH) TSC13: chromatin immunoprecipitation-chip, cellular response to heat
- ERP3 (YDL018C), Erp3p: chromatin immunoprecipitation-chip, cellular response to heat
- ARP2 (YDL029W), actin-related protein 2: chromatin immunoprecipitation-chip, cellular response to heat
- PRM7 (YDL038C), pheromone-regulated protein PRM7: chromatin immunoprecipitation-chip, cellular response to heat
- USO1 (YDL058W), Uso1p: chromatin immunoprecipitation-chip, cellular response to heat
- TSR1 (YDL060W), small subunit rRNA maturation protein TSR1: chromatin immunoprecipitation-chip, cellular response to heat
- PEX19 (YDL065C), Pex19p: chromatin immunoprecipitation-chip, cellular response to heat
- BDF2 (YDL070W), Bdf2p: chromatin immunoprecipitation-chip, cellular response to heat
- RXT3 (YDL076C), Rxt3p: chromatin immunoprecipitation-chip, cellular response to heat
- MDH3 (YDL078C), malate dehydrogenase MDH3: chromatin immunoprecipitation-chip, cellular response to heat
- ASM4 (YDL088C), FG-nucleoporin ASM4: chromatin immunoprecipitation-chip, cellular response to heat
- RAM1 (YDL090C), protein farnesyltransferase: chromatin immunoprecipitation-chip, cellular response to heat
- SRP14 (YDL092W), RNA-binding signal recognition particle subunit SRP14: chromatin immunoprecipitation-chip, cellular response to heat
- QRI7 (YDL104C), putative N(6)-L-threonylcarbamoyladenine synthase: chromatin immunoprecipitation-chip, cellular response to heat
- PHO2 (YDL106C), Pho2p: chromatin immunoprecipitation-chip, cellular response to heat
- ATG20 (YDL113C), Atg20p: chromatin immunoprecipitation-chip, cellular response to heat
- YFH1 (YDL120W), ferroxidase: chromatin immunoprecipitation-chip, cellular response to heat
- EXP1 (YDL121C), Exp1p: chromatin immunoprecipitation-chip, cellular response to heat
- YDL124W, aldo-keto reductase superfamily protein: chromatin immunoprecipitation-chip, cellular response to heat
- HNT1 (YDL125C), adenosine 5'-monophosphoramidase: chromatin immunoprecipitation-chip, cellular response to heat
- PCL2 (YDL127W), cyclin PCL2: chromatin immunoprecipitation-chip, cellular response to heat
- STF1 (YDL130W-A), ATPase-binding protein: chromatin immunoprecipitation-chip, cellular response to heat
- LYS21 (YDL131W), homocitrate synthase LYS21: chromatin immunoprecipitation-chip, cellular response to heat
- RPL41B (YDL133C-A), 60S ribosomal protein eL41 RPL41B: chromatin immunoprecipitation-chip, cellular response to heat
- RDI1 (YDL135C), Rdi1p: chromatin immunoprecipitation-chip, cellular response to heat
- CCT4 (YDL143W), chaperonin-containing T-complex subunit CCT4: chromatin immunoprecipitation-chip, cellular response to heat
- RPN5 (YDL147W), proteasome regulatory particle lid subunit RPN5: chromatin immunoprecipitation-chip, cellular response to heat
- SAS10 (YDL153C), rRNA-processing protein SAS10: chromatin immunoprecipitation-chip, cellular response to heat
- ENT1 (YDL161W), epsin: chromatin immunoprecipitation-chip, cellular response to heat
- CDC9 (YDL164C), DNA ligase (ATP) CDC9: chromatin immunoprecipitation-chip, cellular response to heat
- PAR32 (YDL173W), Par32p: chromatin immunoprecipitation-chip, cellular response to heat
- DLD1 (YDL174C), D-lactate dehydrogenase: chromatin immunoprecipitation-chip, cellular response to heat
- INH1 (YDL181W), ATPase inhibitor: chromatin immunoprecipitation-chip, cellular response to heat
- SEC31 (YDL195W), Sec31p: chromatin immunoprecipitation-chip, cellular response to heat
- YDL199C, uncharacterized protein: chromatin immunoprecipitation-chip, cellular response to heat
- MGT1 (YDL200C), methylated-DNA--protein-cysteine methyltransferase: chromatin immunoprecipitation-chip, cellular response to heat
- CWC2 (YDL209C), active spliceosome conformation promoter CWC2: chromatin immunoprecipitation-chip, cellular response to heat
- YDL211C, uncharacterized protein: chromatin immunoprecipitation-chip, cellular response to heat
- PRR2 (YDL214C), serine/threonine protein kinase PRR2: chromatin immunoprecipitation-chip, cellular response to heat
- GDH2 (YDL215C), glutamate dehydrogenase (NAD(+)): chromatin immunoprecipitation-chip, cellular response to heat
- FMP45 (YDL222C), Fmp45p: chromatin immunoprecipitation-chip, cellular response to heat
- OST4 (YDL232W), olichyl-diphosphooligosaccharide--protein glycotransferase OST4: chromatin immunoprecipitation-chip, cellular response to heat
- MFG1 (YDL233W), Mfg1p: chromatin immunoprecipitation-chip, cellular response to heat
- LRG1 (YDL240W), GTPase-activating protein LRG1: chromatin immunoprecipitation-chip, cellular response to heat
- YDR003W-A, uncharacterized protein: chromatin immunoprecipitation-chip, cellular response to heat
- SNQ2 (YDR011W), ATP-binding cassette transporter SNQ2: chromatin immunoprecipitation-chip, cellular response to heat
- PSF1 (YDR013W), DNA replication protein PSF1: chromatin immunoprecipitation-chip, cellular response to heat
- RPS11A (YDR025W), 40S ribosomal protein uS17 RPS11A: chromatin immunoprecipitation-chip, cellular response to heat
- HEM13 (YDR044W), coproporphyrinogen oxidase: chromatin immunoprecipitation-chip, cellular response to heat
- AIM7 (YDR063W), Aim7p: chromatin immunoprecipitation-chip, cellular response to heat
- RRG1 (YDR065W), Rrg1p: chromatin immunoprecipitation-chip, cellular response to heat
- DOA4 (YDR069C), ubiquitin-specific protease DOA4: chromatin immunoprecipitation-chip, cellular response to heat
- FMP16 (YDR070C), Fmp16p: chromatin immunoprecipitation-chip, cellular response to heat
- TPS2 (YDR074W), trehalose-phosphatase TPS2: chromatin immunoprecipitation-chip, cellular response to heat
- SED1 (YDR077W), Sed1p: chromatin immunoprecipitation-chip
- RRP1 (YDR087C), Rrp1p: chromatin immunoprecipitation-chip, cellular response to heat
- UBC13 (YDR092W), E2 ubiquitin-conjugating protein UBC13: chromatin immunoprecipitation-chip, cellular response to heat
- SPO71 (YDR104C), Spo71p: chromatin immunoprecipitation-chip, cellular response to heat
- ARP10 (YDR106W), Arp10p: chromatin immunoprecipitation-chip, cellular response to heat
- YDR131C, uncharacterized protein: chromatin immunoprecipitation-chip, cellular response to heat
- DOP1 (YDR141C), Dop1p: chromatin immunoprecipitation-chip, cellular response to heat
- TAF12 (YDR145W), Taf12p: chromatin immunoprecipitation-chip, cellular response to heat
- SWI5 (YDR146C), DNA-binding transcription factor SWI5: chromatin immunoprecipitation-chip, cellular response to heat
- NUM1 (YDR150W), Num1p: chromatin immunoprecipitation-chip, cellular response to heat
- CTH1 (YDR151C), putative mRNA-binding protein CTH1: chromatin immunoprecipitation-chip, cellular response to heat
- RPA14 (YDR156W), DNA-directed RNA polymerase I subunit RPA14: chromatin immunoprecipitation-chip, cellular response to heat
- CWC15 (YDR163W), U2-type spliceosomal complex subunit CWC15: chromatin immunoprecipitation-chip, cellular response to heat
- CDC37 (YDR168W), Hsp90 co-chaperone CDC37: chromatin immunoprecipitation-chip, cellular response to heat
- HSP42 (YDR171W), heat shock protein HSP42: chromatin immunoprecipitation-chip, cellular response to heat
- HMO1 (YDR174W), Hmo1p: chromatin immunoprecipitation-chip, cellular response to heat
- RSM24 (YDR175C), mitochondrial 37S ribosomal protein mS35 RSM24: chromatin immunoprecipitation-chip, cellular response to heat
- SND1 (YDR186C), Snd1p: chromatin immunoprecipitation-chip, cellular response to heat
- CCT6 (YDR188W), chaperonin-containing T-complex subunit CCT6: chromatin immunoprecipitation-chip, cellular response to heat
- SLY1 (YDR189W), syntaxin-binding protein: chromatin immunoprecipitation-chip, cellular response to heat
- RAV2 (YDR202C), Rav2p: chromatin immunoprecipitation-chip, cellular response to heat
- COQ4 (YDR204W), ubiquinone biosynthesis protein COQ4: chromatin immunoprecipitation-chip, cellular response to heat
- MSS4 (YDR208W), 1-phosphatidylinositol-4-phosphate 5-kinase: chromatin immunoprecipitation-chip, cellular response to heat
- CPP2 (YDR210W), cysteine-rich palmitoylated domain-containing protein CPP2: chromatin immunoprecipitation-chip, cellular response to heat
- TCP1 (YDR212W), chaperonin-containing T-complex alpha subunit TCP1: chromatin immunoprecipitation-chip, cellular response to heat
- ADR1 (YDR216W), DNA-binding transcription factor ADR1: chromatin immunoprecipitation-chip, cellular response to heat
- GTB1 (YDR221W), Gtb1p: chromatin immunoprecipitation-chip, cellular response to heat
- IVY1 (YDR229W), Ivy1p: chromatin immunoprecipitation-chip, cellular response to heat
- PRP42 (YDR235W), mRNA splicing protein PRP42: chromatin immunoprecipitation-chip, cellular response to heat
- FMN1 (YDR236C), riboflavin kinase: chromatin immunoprecipitation-chip, cellular response to heat
- SEC26 (YDR238C), coatomer subunit beta: chromatin immunoprecipitation-chip, cellular response to heat
- CTA1 (YDR256C), catalase A: chromatin immunoprecipitation-chip, cellular response to heat
- YAP6 (YDR259C), Yap6p: chromatin immunoprecipitation-chip, cellular response to heat
- YDR262W, uncharacterized protein: chromatin immunoprecipitation-chip, cellular response to heat
- DIN7 (YDR263C), exodeoxyribonuclease DIN7: chromatin immunoprecipitation-chip, cellular response to heat
- AKR1 (YDR264C), palmitoyltransferase AKR1: chromatin immunoprecipitation-chip, cellular response to heat
- CCC2 (YDR270W), Cu(2+)-transporting P-type ATPase CCC2: chromatin immunoprecipitation-chip, cellular response to heat
- SSD1 (YDR293C), mRNA-binding translational repressor SSD1: chromatin immunoprecipitation-chip, cellular response to heat
- DPL1 (YDR294C), sphinganine-1-phosphate aldolase DPL1: chromatin immunoprecipitation-chip, cellular response to heat
- MHR1 (YDR296W), mitochondrial 54S ribosomal protein mL67 MHR1: chromatin immunoprecipitation-chip, cellular response to heat
- GIC2 (YDR309C), Gic2p: chromatin immunoprecipitation-chip, cellular response to heat; chromatin immunoprecipitation-chip
- MCM21 (YDR318W), Mcm21p: chromatin immunoprecipitation-chip, cellular response to heat
- SWA2 (YDR320C), auxilin-like protein SWA2: chromatin immunoprecipitation-chip, cellular response to heat
- SKP1 (YDR328C), SCF ubiquitin ligase subunit SKP1: chromatin immunoprecipitation-chip, cellular response to heat
- RQC1 (YDR333C), Rqc1p: chromatin immunoprecipitation-chip, cellular response to heat
- SWR1 (YDR334W), chromatin-remodeling protein SWR1: chromatin immunoprecipitation-chip, cellular response to heat
- MSN5 (YDR335W), karyopherin MSN5: chromatin immunoprecipitation-chip, cellular response to heat
- FCF1 (YDR339C), rRNA-processing protein FCF1: chromatin immunoprecipitation-chip, cellular response to heat
- ATP22 (YDR350C), Atp22p: chromatin immunoprecipitation-chip, cellular response to heat
- SBE2 (YDR351W), Sbe2p: chromatin immunoprecipitation-chip, cellular response to heat
- TRR1 (YDR353W), thioredoxin-disulfide reductase TRR1: chromatin immunoprecipitation-chip, cellular response to heat
- CNL1 (YDR357C), Cnl1p: chromatin immunoprecipitation-chip, cellular response to heat
- GGA1 (YDR358W), ubiquitin-binding protein: chromatin immunoprecipitation-chip, cellular response to heat
- SEM1 (YDR363W-A), proteasome regulatory particle lid subunit SEM1: chromatin immunoprecipitation-chip, cellular response to heat
- CDC40 (YDR364C), Cdc40p: chromatin immunoprecipitation-chip, cellular response to heat
- MOR1 (YDR366C), Mor1p: chromatin immunoprecipitation-chip, cellular response to heat
- KEI1 (YDR367W), Kei1p: chromatin immunoprecipitation-chip, cellular response to heat
- FRQ1 (YDR373W), frequenin: chromatin immunoprecipitation-chip, cellular response to heat
- ARH1 (YDR376W), NADPH-adrenodoxin reductase: chromatin immunoprecipitation-chip, cellular response to heat
- RPP2B (YDR382W), ribosomal protein P2 RPP2B: chromatin immunoprecipitation-chip, cellular response to heat
- UBA2 (YDR390C), E1 ubiquitin-activating protein UBA2: chromatin immunoprecipitation-chip, cellular response to heat
- IAT4 (YDR391C), Iat4p: chromatin immunoprecipitation-chip, cellular response to heat
- SPT3 (YDR392W), transcriptional regulator SPT3: chromatin immunoprecipitation-chip, cellular response to heat
- RPB7 (YDR404C), DNA-directed RNA polymerase II subunit RPB7: chromatin immunoprecipitation-chip, cellular response to heat
- MRP20 (YDR405W), mitochondrial 54S ribosomal protein uL23m MRP20: chromatin immunoprecipitation-chip, cellular response to heat
- RRP17 (YDR412W), rRNA-processing protein RRP17: chromatin immunoprecipitation-chip, cellular response to heat
- RPL12B (YDR418W), 60S ribosomal protein uL11 RPL12B: chromatin immunoprecipitation-chip, cellular response to heat
- PPM1 (YDR435C), leucine carboxy methyltransferase: chromatin immunoprecipitation-chip, cellular response to heat
- SSN2 (YDR443C), Ssn2p: chromatin immunoprecipitation-chip, cellular response to heat
- YDR444W, putative hydrolase: chromatin immunoprecipitation-chip, cellular response to heat
- RPS18A (YDR450W), 40S ribosomal protein uS13 RPS18A: chromatin immunoprecipitation-chip, cellular response to heat
- GUK1 (YDR454C), guanylate kinase: chromatin immunoprecipitation-chip, cellular response to heat
- NHX1 (YDR456W), bifunctional K:H/Na:H antiporter NHX1: chromatin immunoprecipitation-chip, cellular response to heat
- HEH2 (YDR458C), Heh2p: chromatin immunoprecipitation-chip, cellular response to heat
- MRPL28 (YDR462W), mitochondrial 54S ribosomal protein mL40 MRPL28: chromatin immunoprecipitation-chip, cellular response to heat
- RPL27B (YDR471W), 60S ribosomal protein eL27 RPL27B: chromatin immunoprecipitation-chip, cellular response to heat
- PEX29 (YDR479C), Pex29p: chromatin immunoprecipitation-chip, cellular response to heat
- DIG2 (YDR480W), Dig2p: chromatin immunoprecipitation-chip, cellular response to heat
- PHO8 (YDR481C), alkaline phosphatase PHO8: chromatin immunoprecipitation-chip, cellular response to heat
- VPS52 (YDR484W), Vps52p: chromatin immunoprecipitation-chip, cellular response to heat
- VPS60 (YDR486C), Vps60p: chromatin immunoprecipitation-chip, cellular response to heat
- PKH1 (YDR490C), serine/threonine protein kinase PKH1: chromatin immunoprecipitation-chip, cellular response to heat
- RSM28 (YDR494W), mitochondrial 37S ribosomal protein mS46 RSM28: chromatin immunoprecipitation-chip, cellular response to heat
- SAM2 (YDR502C), methionine adenosyltransferase SAM2: chromatin immunoprecipitation-chip, cellular response to heat
- PSP1 (YDR505C), Psp1p: chromatin immunoprecipitation-chip, cellular response to heat
- GMC1 (YDR506C), putative oxidoreductase: chromatin immunoprecipitation-chip, cellular response to heat
- SMT3 (YDR510W), SUMO family protein SMT3: chromatin immunoprecipitation-chip, cellular response to heat
- SDH7 (YDR511W), Sdh7p: chromatin immunoprecipitation-chip, cellular response to heat
- GRX2 (YDR513W), dithiol glutaredoxin GRX2: chromatin immunoprecipitation-chip, cellular response to heat
- EMI2 (YDR516C), putative glucokinase: chromatin immunoprecipitation-chip, cellular response to heat
- GRH1 (YDR517W), Grh1p: chromatin immunoprecipitation-chip, cellular response to heat
- SPS2 (YDR522C), Sps2p: chromatin immunoprecipitation-chip, cellular response to heat
- SNA2 (YDR525W-A), Sna2p: chromatin immunoprecipitation-chip, cellular response to heat
- HSP31 (YDR533C), glutathione-independent methylglyoxalase: chromatin immunoprecipitation-chip, cellular response to heat
- YDR541C, carbonyl reductase (NADPH-dependent): chromatin immunoprecipitation-chip, cellular response to heat
- VAB2 (YEL005C), Vab2p: chromatin immunoprecipitation-chip, cellular response to heat
- GLC3 (YEL011W), 1,4-alpha-glucan branching enzyme: chromatin immunoprecipitation-chip, cellular response to heat
- VAC8 (YEL013W), protein anchor VAC8: chromatin immunoprecipitation-chip, cellular response to heat
- NPP2 (YEL016C), nucleotide diphosphatase/phosphodiesterase NPP2: chromatin immunoprecipitation-chip, cellular response to heat
- PMP2 (YEL017C-A), proteolipid ATPase: chromatin immunoprecipitation-chip, cellular response to heat
- SPF1 (YEL031W), ion-transporting P-type ATPase SPF1: chromatin immunoprecipitation-chip, cellular response to heat
- MCM3 (YEL032W), MCM DNA helicase complex subunit MCM3: chromatin immunoprecipitation-chip, cellular response to heat
- UTR5 (YEL035C), Utr5p: chromatin immunoprecipitation-chip, cellular response to heat
- UTR4 (YEL038W), putative acireductone synthase UTR4: chromatin immunoprecipitation-chip, cellular response to heat
- GTA1 (YEL043W), Gta1p: chromatin immunoprecipitation-chip, cellular response to heat
- IES6 (YEL044W), Ies6p: chromatin immunoprecipitation-chip, cellular response to heat
- GLY1 (YEL046C), threonine aldolase GLY1: chromatin immunoprecipitation-chip, cellular response to heat
- RML2 (YEL050C), mitochondrial 54S ribosomal protein uL2m RML2: chromatin immunoprecipitation-chip, cellular response to heat
- MAK10 (YEL053C), Mak10p: chromatin immunoprecipitation-chip, cellular response to heat
- RPL12A (YEL054C), 60S ribosomal protein uL11 RPL12A: chromatin immunoprecipitation-chip, cellular response to heat
- NPR2 (YEL062W), nitrogen permease regulating protein NPR2: chromatin immunoprecipitation-chip, cellular response to heat
- HXT13 (YEL069C), hexose transporter HXT13: chromatin immunoprecipitation-chip, cellular response to heat
- DLD3 (YEL071W), D-lactate dehydrogenase: chromatin immunoprecipitation-chip, cellular response to heat
- YER010C, bifunctional 4-hydroxy-4-methyl-2-oxoglutarate aldolase/oxaloacetate decarboxylase: chromatin immunoprecipitation-chip, cellular response to heat
- FAA2 (YER015W), medium-chain fatty acid-CoA ligase FAA2: chromatin immunoprecipitation-chip, cellular response to heat
- AFG3 (YER017C), AAA family ATPase AFG3: chromatin immunoprecipitation-chip, cellular response to heat
- GPA2 (YER020W), guanine nucleotide-binding protein subunit alpha: chromatin immunoprecipitation-chip, cellular response to heat
- GLN3 (YER040W), nitrogen-responsive transcriptional regulator GLN3: chromatin immunoprecipitation-chip, cellular response to heat
- MXR1 (YER042W), peptide-methionine-S-sulfoxide reductase: chromatin immunoprecipitation-chip, cellular response to heat
- HOM3 (YER052C), aspartate kinase: chromatin immunoprecipitation-chip, cellular response to heat
- GIP2 (YER054C), Gip2p: chromatin immunoprecipitation-chip, cellular response to heat
- FCY2 (YER056C), purine-cytosine permease: chromatin immunoprecipitation-chip, cellular response to heat
- ARG5,6 (YER069W), bifunctional acetylglutamate kinase/N-acetyl-gamma-glutamyl-phosphate reductase: chromatin immunoprecipitation-chip, cellular response to heat
- YOS1 (YER074W-A), Yos1p: chromatin immunoprecipitation-chip, cellular response to heat
- PTP3 (YER075C), tyrosine protein phosphatase PTP3: chromatin immunoprecipitation-chip, cellular response to heat
